Marseilleviridae peptidase
KEGG ortholog K26835
